Rps23 (MGI:MGI:1913725)
GO-CAM causal activity model. Organism: Mus musculus.
Gene products: Rps23, Ypel4

Activities:
1. protein binding, enabled by Rps23 [physical interaction: PMID 34354145]
   input: Ypel4 [PMID 34354145]